MNXR137480: Cis-double-bond-2-for-keto-meroacid-2

Reaction: cis-19-C42oyl-ACP + Malonyl-acyl-carrierprotein- + NADPH = cis-19-cis-41-C44oyl-ACP + CO2 + NADP(+) + ACP + H2O
Not balanced or not checked.
Compounds:
- cis-19-C42oyl-ACP (MNXM10971; seedM:cpd16922)
- Malonyl-acyl-carrierprotein- (MNXM731940; seedM:cpd11492)
- NADPH (MNXM738702; chebi:57783), C21H26N7O17P3, charge -4, SMILES NC(=O)C1=CN([C@@H]2O[C@H](COP(=O)([O-])OP(=O)([O-])OC[C@H]3O[C@@H](N4C=NC5=C4N=CN=C5N)[C@H](OP(=O)([O-])[O-])[C@@H]3O)[C@@H](O)[C@H]2O)C=CC1
- cis-19-cis-41-C44oyl-ACP (MNXM10976; seedM:cpd16920)
- CO2 (MNXM13; chebi:16526), CO2, charge 0, SMILES O=C=O
- NADP(+) (MNXM5; chebi:58349), C21H25N7O17P3, charge -3, SMILES NC(=O)C1=CC=C[N+]([C@@H]2O[C@H](COP(=O)([O-])OP(=O)([O-])OC[C@H]3O[C@@H](N4C=NC5=C4N=CN=C5N)[C@H](OP(=O)([O-])[O-])[C@@H]3O)[C@@H](O)[C@H]2O)=C1
- ACP (MNXM740696; seedM:cpd11493)
- H2O (WATER; mnx:WATER), H2O, charge 0, SMILES [H]O[H]

The same reaction in each source database:
- ModelSEED rxn13436 (Cis-double-bond-2-for-keto-meroacid-2; CDB2KMER2): NADPH + H+ + Malonyl-acyl-carrierprotein- + cis-19-C42oyl-ACP = H2O + NADP + CO2 + ACP + cis-19-cis-41-C44oyl-ACP
